Ligand: CCL17 (TARC / ABCD-2 / Dendrokine)
Organism: Homo sapiens

Receptors in cell-cell communication lists:
- CCR4 (C-C chemokine receptor type 4): listed by Kirouac 2010